men (ZFIN:ZDB-GENE-070117-2198)
GO-CAM causal activity model. Organism: Danio rerio.

Annotated activities:
- ZDB-GENE-070117-2198 acts causally upstream of or within otolith formation [mutant phenotype: PMID 9007244]